scn5lab (ZFIN:ZDB-GENE-060908-3)
Organism: Danio rerio
Type: Gene Ontology causal activity model

Annotated activities:
- scn5lab acts causally upstream of or within heart looping [mutant phenotype: PMID 20339120]
- scn5lab acts causally upstream of or within regulation of heart contraction [mutant phenotype: PMID 20339120]
- scn5lab acts causally upstream of or within heart morphogenesis [mutant phenotype: PMID 20339120]
- scn5lab has voltage-gated sodium channel activity [direct assay: PMID 17623065]
Other statements:
- scn5lab (part of voltage-gated sodium channel complex) [curator inference: PMID 17623065]